SynGO synapse annotation of Syt2
GO-CAM causal activity model. Organism: Mus musculus.
Rationale: Pang et al generate syt-2 mutant mice, in which the 5' end of syt-2 gene is replaced by lacZ. The authors use the beta-galactosidase as a reporter unter syt-2 promoter in order to find out the brain regions with high syt-2 expression (see Fig. 1 and Table 1). Electrophysiological studies in striatal neurons reveal slow kinetics of evoked release without changes in the total amount of release. syt-2-deficient NMJ exhibit a large reduction of evoked release and increased frequency of spontaneous miniature releases. Taken together, the data shows that syt-2, in orchestration with other synaptotagmins,mediates Ca2+-mediated neurotransmitter release. In detail, prior to electrophysiological recordings Pang et al report on the brain region expression of syt-2 based on the reporter gene detection (majority of neurons in striatum and zona incerta, reticular nucleus of thalamus, ventromedial nucleus of hypothalamus, brainstem, spinal cord, cerebellum, NMJs; fewer neurons in hippocampus and cortex - suggested to be inhibitory based on their location). The electrophysiological recordings (IPSCs induced by focal stimulation) are performed in cultured neurons isolated from dorsal neostriatum and show slow time course of synaptic charge transfer in mut neurons (Fig. 6D), with mean decay times for fast and slow constituents of charge transfer being significantly increased upon syt-2 deletion (Fig. 6 E,F). Additionally, Pang et al demonstrate that the change in the delayed release are due to presynaptic defect caused by the syt-2 deletion (Fig. 6 H-K). Significant (Ca2+-independent) increase in miniature endplate potentials (mEPPs), indicative for spontaneous neurotransmitter release at the NMJ of the mut animals, is recorded (Fig. 7). In addition, the amplitude and quantal content of the EPP at syt-2 KO NMJs are decreased two fold (Fig.8 B, C) indicating less acetylcholine release at the NMJs of mut mice. Simultaneously, the speed of EPP increase is reduced in KO mice, which, with respect to unchanged amplitudes and rise kinetics of mEPPs, indicate impairment of Ca2+-triggered SV release. In line with the described findings, the authors demonstrate that changes in evoked EPPs are caused by reduced initial release probability (causing PPF without depression - Fig. 9 and 10). Moreover, they monitor desynchronization of evoked response at NMJ in syt-2-deficient mice upon high frequency stimulus trains indicating impairment of synchronous release due to syt-2 loss (fig. 11).. Experimental description: Materials and Methods Generation and maintenance of synaptotagmin-2 knock-out mice. The targeting vector (see Fig. 1A) was constructed using routine techniques

Annotated activities:
1. activity of Syt2 [PMID 17192432]
   part of: calcium-dependent activation of synaptic vesicle fusion (occurs in diencephalon) [PMID 17192432]
2. activity of Syt2 [PMID 17192432]
   part of: calcium-dependent activation of synaptic vesicle fusion (occurs in striatum) [PMID 17192432]
3. activity of Syt2 [PMID 17192432]
   part of: calcium-dependent activation of synaptic vesicle fusion (occurs in cerebellum) [PMID 17192432]
4. activity of Syt2 [PMID 17192432]
   part of: calcium-dependent activation of synaptic vesicle fusion (occurs in neuromuscular junction) [PMID 17192432]

Gene products: Syt2